Pathway figure: Visualization of species-specific predictive functions of NVEPs-associated proteins
Paper: Non-Vesicular Extracellular Particle (NVEP) Proteomes from Diverse Biological Sources Reveal Specific Marker Composition with Varying Enrichment Levels. Wasifa Naushad, et al. Biomolecules. 2025 Nov;15(11). PMC12650339, F6
Automatic matches of the figure's words to Homo sapiens gene names (unchecked): GAST, MYC, PRKCB, EP300, MRTFA, IFNG, CD38, TAFAZZIN, PLG, PLAT, ALB, PSAP, MAPT, CFTR, PREP, LDHD, ASPM

Caption: Visualization of species-specific predictive functions of NVEPs-associated proteins. (A–C) Graphical summary of IPA-predicted functions for proteins associated with NVEPs from the rat brain, RM blood, and human semen, respectively. (D–F) IPA interactome networks for proteins associated with NVEPs from the rat brain, RM blood, and human semen, respectively, showing proteins and their links to canonical pathway (CP) and diseases and functions (Fx)
